yeast-GEM: Citrate cycle (TCA cycle)
Organism: Saccharomyces cerevisiae S288C
20 reactions and 26 genes.

1. citrate to cis-aconitate(3-), cytoplasmic, EC 4.2.1.3
   citrate ⇌ cis-aconitate + H2O  (cytoplasm)
   Genes: ACO1 [YLR304C]
   Evidence: PMID 15975908
   KEGG R01325; MetaNetX MNXR95386

2. cis-aconitate(3-) to isocitrate, EC 4.2.1.3
   cis-aconitate + H2O ⇌ isocitrate  (cytoplasm)
   Genes: ACO1 [YLR304C]
   Evidence: PMID 15975908
   KEGG R01900; MetaNetX MNXR95387

3. isocitrate dehydrogenase (NADP), EC 1.1.1.42
   isocitrate + NADP(+) ⇌ 2-oxoglutarate + CO2 + NADPH  (cytoplasm)
   Genes: IDP2 [YLR174W]
   Evidence: PMID 9175438
   KEGG R00267; MetaNetX MNXR100781

4. fumarase, cytoplasmic, EC 4.2.1.2
   fumarate + H2O ⇌ (S)-malate  (cytoplasm)
   Genes: FUM1 [YPL262W]
   Evidence: PMID 11585823, 20231875
   KEGG R01082; MetaNetX MNXR99705

5. malate dehydrogenase, cytoplasmic, EC 1.1.1.37
   (S)-malate + NAD ⇌ H+ + NADH + oxaloacetate  (cytoplasm)
   Genes: MDH2 [YOL126C]
   Evidence: PMID 11914276
   KEGG R00342; MetaNetX MNXR101439

6. isocitrate dehydrogenase (NADP+), peroxisomal, EC 1.1.1.42
   isocitrate + NADP(+) → 2-oxoglutarate + CO2 + NADPH  (peroxisome)
   Genes: IDP3 [YNL009W]
   Evidence: PMID 9175438
   KEGG R00267; MetaNetX MNXR100781

7. malate dehydrogenase, peroxisomal, EC 1.1.1.37
   (S)-malate + NAD ⇌ H+ + NADH + oxaloacetate  (peroxisome)
   Genes: MDH3 [YDL078C]
   Evidence: PMID 9175438
   KEGG R00342; MetaNetX MNXR101439

8. citrate synthase, peroxisomal, EC 2.3.3.16
   acetyl-CoA + H2O + oxaloacetate → citrate + CoA + H+  (peroxisome)
   Genes: CIT2 [YCR005C]
   Evidence: PMID 10587442
   KEGG R00351; MetaNetX MNXR96920

9. cis-aconitate(3-) to isocitrate, EC 4.2.1.3
   cis-aconitate + H2O ⇌ isocitrate  (mitochondrion)
   Genes: ACO1 [YLR304C]
   Evidence: PMID 21623372
   KEGG R01900; MetaNetX MNXR95387

10. isocitrate dehydrogenase (NAD+), EC 1.1.1.41
   isocitrate + NAD → 2-oxoglutarate + CO2 + NADH  (mitochondrion)
   Genes: IDH1 [YNL037C] and IDH2 [YOR136W]
   Evidence: PMID 1644826
   KEGG R00709; MetaNetX MNXR100782

11. oxoglutarate dehydrogenase (lipoamide), EC 1.2.4.2, 1.8.1.4, 2.3.1.61
   2-oxoglutarate + H+ + lipoamide → CO2 + S(8)-succinyldihydrolipoamide  (mitochondrion)
   Genes: (KGD2 [YDR148C] and LPD1 [YFL018C] and KGD1 [YIL125W] and KGD4 [YFR049W]) or (KGD2 [YDR148C] and LPD1 [YFL018C] and KGD1 [YIL125W])
   Evidence: PMID 10224250
   KEGG R01700; MetaNetX MNXR95657

12. oxoglutarate dehydrogenase (dihydrolipoamide S-succinyltransferase), EC 1.2.4.2, 1.8.1.4, 2.3.1.61
   CoA + S(8)-succinyldihydrolipoamide → dihydrolipoamide + succinyl-CoA  (mitochondrion)
   Genes: (KGD2 [YDR148C] and LPD1 [YFL018C] and KGD1 [YIL125W] and KGD4 [YFR049W]) or (KGD2 [YDR148C] and LPD1 [YFL018C] and KGD1 [YIL125W])
   Evidence: PMID 2178788
   KEGG R02570; MetaNetX MNXR95656

13. succinate-CoA ligase (ADP-forming), EC 6.2.1.5
   ADP + phosphate + succinyl-CoA → ATP + CoA + succinate  (mitochondrion)
   Genes: LSC2 [YGR244C] and LSC1 [YOR142W]
   Evidence: PMID 9874242
   KEGG R00405; MetaNetX MNXR104635

14. fumarate reductase, EC 1.3.1.6
   FADH2 + fumarate ⇌ FAD + H+ + succinate  (mitochondrion)
   Genes: FRD1 [YEL047C]
   Evidence: PMID 22672422, 8946166, 9587404
   KEGG R00408; MetaNetX MNXR99636
   Note: model.S(606,350) curated (PR #222)

15. succinate dehydrogenase (ubiquinone-6), EC 1.3.5.1
   succinate + ubiquinone-6 ⇌ fumarate + ubiquinol-6  (mitochondrion)
   Genes: (SDH4 [YDR178W] and SDH9 [YJL045W] and SDH3 [YKL141W] and SDH2 [YLL041C]) or (SDH4 [YDR178W] and SDH3 [YKL141W] and SDH1 [YKL148C] and SDH2 [YLL041C]) or (SHH4 [YLR164W] and SDH9 [YJL045W] and SDH3 [YKL141W] and SDH2 [YLL041C])
   Evidence: PMID 9929002
   MetaNetX MNXR104627

16. fumarase, EC 4.2.1.2
   fumarate + H2O ⇌ (S)-malate  (mitochondrion)
   Genes: FUM1 [YPL262W]
   Evidence: PMID 9627400
   KEGG R01082; MetaNetX MNXR99705

17. malate dehydrogenase, EC 1.1.1.37
   (S)-malate + NAD ⇌ H+ + NADH + oxaloacetate  (mitochondrion)
   Genes: MDH1 [YKL085W]
   Evidence: PMID 9175438
   KEGG R00342; MetaNetX MNXR101439

18. citrate synthase, EC 2.3.3.1
   acetyl-CoA + H2O + oxaloacetate → citrate + CoA + H+  (mitochondrion)
   Genes: CIT1 [YNR001C] or CIT3 [YPR001W]
   Evidence: PMID 9140965
   KEGG R00351; MetaNetX MNXR96920

19. citrate to cis-aconitate(3-), EC 4.2.1.3
   citrate ⇌ cis-aconitate + H2O  (mitochondrion)
   Genes: ACO1 [YLR304C]
   Evidence: PMID 21623372
   KEGG R01325; MetaNetX MNXR95386

20. isocitrate dehydrogenase, EC 1.1.1.42
   isocitrate + NADP(+) → 2-oxoglutarate + CO2 + NADPH  (mitochondrion)
   Genes: IDP1 [YDL066W]
   Evidence: PMID 1989987, 8099357
   KEGG R00267; MetaNetX MNXR100781